Amigo2 (MGI:MGI:2145995)
GO-CAM causal activity model. Organism: Mus musculus.

Annotated activities:
- Amigo2 has no recorded molecular function [no data found: GO_REF:0000015]
- Amigo2 acts causally upstream of or within cell adhesion [sequence orthology: PMID 12629050]
Other statements:
- Amigo2 (located in membrane) [sequence orthology: PMID 12629050]